Pathway figure: Synaptic pathology in Huntington’s disease: Beyond the corticostriatal pathway
Paper: Synaptic pathology in Huntington’s disease: Beyond the corticostriatal pathway. Joshua Barry, et al. Neurobiol Dis. ;162:105574-105574. PMC9328779, F2
Text mining of the figure suggests these Mus musculus genes: Tha1, Msn, da, Pv

Caption: Simplified diagram of the CBGTC loop in late stage HD. Glu inputs (+) from CPNs are reduced onto both direct (D1) and indirect (D2) pathway MSNs. GABA (−) outputs from D1 MSNs are reduced onto SNr/GPi neurons, dis-inhibiting these neurons and promoting hypokinesia. GABA (−) outputs from D2 MSNs are unchanged or decreased, but reduced GABA reuptake disrupts firing patterns of PV-expressing GABAergic neurons in the GPe and facilitate bursting activity. This, in conjunction with reduced cortical input through the hyperdirect pathway, may reduce STN firing. Question marks indicate that alterations of these pathways in HD remain unknown or studies are inconclusive.
